HIST1H1C: innate immunity interactions
Curated in InnateDB. Organism: Homo sapiens.

Complex of 13 interactors (physical association). anti tag coimmunoprecipitation, epithelial cell, embryonic kidney cell line, PMID 21903422
Complex of 18 interactors (physical association). pull down, epithelial cell, embryonic kidney cell line, PMID 21827211
Complex of 37 interactors (physical association). anti tag coimmunoprecipitation, epithelial cell, embryonic kidney cell line, PMID 21903422
EED interacts with HIST1H1C (physical association). anti bait coimmunoprecipitation, epithelial cell, prostate gland, PMID 24457600; affinity chromatography technology, PMID 24457600
RNF2 interacts with HIST1H1C (physical association). coimmunoprecipitation, epithelial cell, prostate gland, PMID 24457600; affinity chromatography technology, PMID 24457600
SUZ12 interacts with HIST1H1C (physical association). anti bait coimmunoprecipitation, epithelial cell, prostate gland, PMID 24457600; affinity chromatography technology, PMID 24457600
ZC3H3 interacts with HIST1H1C (physical association). anti bait coimmunoprecipitation, epithelial cell, embryonic kidney cell line, PMID 26186194
ZNF22 interacts with HIST1H1C (physical association). anti tag coimmunoprecipitation, epithelial cell, embryonic kidney cell line, PMID 26186194